Ortholog: patched 1
KEGG ortholog K06225
Symbol: PTCH1

Pathways:
cAMP signaling pathway (map04024)
Hedgehog signaling pathway (map04340)
Hedgehog signaling pathway - fly (map04341)
Axon guidance (map04360)
Pathways in cancer (map05200)
Proteoglycans in cancer (map05205)
Basal cell carcinoma (map05217)

Diseases:
Basal cell carcinoma (H00039)
Holoprosencephaly (H00267)
Basal cell nevus syndrome (H00895)
Medulloblastoma (H01667)

Genes in model organisms:
Homo sapiens (human): PTCH1
Mus musculus (house mouse): Ptch1
Drosophila melanogaster (fruit fly): ptc
Caenorhabditis elegans (nematode): ptc-3, ptc-1
Rattus norvegicus (rat): Ptch1
Danio rerio (zebrafish): ptch1

Cross-references:
GO: 0005119 0008158
TC: 2.A.6.6.2 2.A.6.6.13

References:
Hahn H et al. A mammalian patched homolog is expressed in target tissues of sonic hedgehog and maps to a region associated with developmental abnormalities. J Biol Chem 271:12125-8 (1996) PMID:8647801
